Organism: Homo sapiens

Regulation collected from pathway and interaction resources:
1. hsa-miR-142-3p targets the mRNA of [this gene product] [miRTarBase; PMID 27527863]

Intercellular roles and location: intracellular

Target: BOD1
Identifier: Q96IK1
Protein name: Biorientation of chromosomes in cell division protein 1